Vertical sleeve gastrectomy reduces hepatic steatosis while increasing serum bile acids in a weight-loss-independent manner
Vertical sleeve gastrectomy reduces hepatic steatosis while increasing serum bile acids in a weight-loss-independent manner. Andriy Myronovych, et al. Obesity (Silver Spring). 2014 Feb;22(2):390-400. PMC3836901, F6

Bile acids are reabsorbed in the terminal ileum, affect transcription factor FXR in the enterocyte and as a result FGF15 secretion which through the blood flow is able to suppress bile synthesis and lipid metabolism in the liver. On the other hand, reabsorbed bile acids are transported to the liver by the portal vein blood flow, where their hepatocyte uptake is regulated by the import genes (Ntcp and Oatps). Bile acids’ interaction with FXR effects SHP transcription, which in turn inhibits bile and lipid synthesis in the liver. In mice after VSG serum bile acid levels were elevated, expression of bile acid production genes was decreased as a consequence of the bile acid synthesis negative feedback regulation, and lipid metabolism genes were downregulated in the liver which resulted in the reduction of hepatic steatosis.

Possible Homo sapiens genes, matched automatically to the figure's text: NR1H4, SLC10A2, SLCO1A2, LOXL1, SLC10A1, NR0B2
